Type: protein
Organism: Homo sapiens

Targets:
[this protein] up-regulates the activity of CEBPG by binding. PMID 15588942
[this protein] increases the expression of LTF by transcriptional regulation (indirect). PMID 15588942

Regulator: CEBPE
Identifier: Q15744
Protein name: CCAAT/enhancer-binding protein epsilon